Curated chemical-gene interactions, Comparative Toxicogenomics Database
Organism: Cavia porcellus

The compound binds to protein:
- BDKRB2 (PMID 11815382)

Compound: LF 16.0335 (MeSH C116248)
